Alitretinoin
Danio rerio, Comparative Toxicogenomics Database, MeSH D000077556

Alitretinoin results in increased expression of mRNA:
- aldh9a1b, aldoaa, apoc2, cyp19a1b, cyp1b1, cyp26b1, dhrs3b, gstt1a, lap3, mfsd2aa, opn1lw1, opn4a, osbpl7, pfkma, pgam2, prph2lb, rdh10b, rlbp1b, rpe65a, rrm2, spns1, tnfaip8l3, vsx1 (PMID 30248606)

Alitretinoin results in decreased expression of mRNA:
- abca1b, akr1a1a, aldoab, anpepb.1, dgat1a, gpib, gstp1.2, gstp1.1, hkdc1, hsd17b12b, idh1, rbp3, opn1mw2, pfkmb, pgk1, pklr, sigmar1, srd5a2a, ugt1a1, ugt5g1 (PMID 30248606)

Interactions in context:
- CYP26C1 protein affects the metabolism of Alitretinoin (PMID 16455818)
- Alitretinoin binds to and results in increased activity of RXRA protein (PMID 7565671)
- Alitretinoin binds to and results in increased activity of RXRB protein (PMID 7565671)
- Alitretinoin binds to and results in increased activity of RXRG protein (PMID 7565671)

Effects on cell and tissue processes:
- Alitretinoin results in increased cell death, in Hepatocytes, Cell Line (PMID 27343407)
- [[Atrazine affects cellular response to chemical stimulus] which affects the metabolism of Tretinoin] which results in decreased abundance of Alitretinoin, in Hepatocytes, Cell Line, Intracellular Space (PMID 35608517)
- Alitretinoin inhibits the reaction [triphenyl phosphate results in increased pericardium morphogenesis], in Embryo, Nonmammalian, Pericardium (PMID 29529285)
